Elavl1 (MGI:MGI:1100851)
GO-CAM causal activity model. Organism: Mus musculus.

Annotated activities:
- Elavl1 has RNA binding [sequence orthology: PMID 21613615]
- Elavl1 has double-stranded RNA binding [sequence orthology: PMID 21266579]
- Elavl1 has mRNA 3'-UTR AU-rich region binding [sequence orthology: PMID 23056314]
- Elavl1 acts causally upstream of or within mRNA stabilization [mutant phenotype: PMID 14976220]
- Elavl1 acts causally upstream of or within positive regulation of translation [mutant phenotype: PMID 21613615]
- Elavl1 acts causally upstream of or within regulation of translation [sequence orthology: PMID 23056314]
- Elavl1 has protein binding; input Tnpo2 [physical interaction: PMID 17475777]
Other statements:
- Elavl1 (located in cytoplasm (part of myotube)) [direct assay: PMID 17475777]
- Elavl1 (located in nucleus) [direct assay: PMID 16168373]